SERINC3
Organism: Homo sapiens
Identifier: Q13530
Protein name: Serine incorporator 3

Regulation collected from pathway and interaction resources:
CSNK2A1 (Casein kinase II subunit alpha) activates SERINC3 [PhosphoSite, SIGNOR; PMID 30135209]
AR (Androgen receptor) regulates transcription of SERINC3 [HTRIdb; PMID 20610535]
hsa-miR-204-5p targets the mRNA of SERINC3 [miRTarBase; PMID 21282569]
hsa-miR-211 targets the mRNA of SERINC3 [miRTarBase; PMID 24039954]
Phosphorylation at Ser380 by CSNK2A1 [PhosphoSite, SIGNOR; PMID 30135209]
Phosphorylation at Ser383 by CSNK2A1 [PhosphoSite, SIGNOR; PMID 30135209]

Intercellular roles and location: cell surface, intracellular, plasma membrane, transmembrane, transporter